Reaction: chlorite = O2 + chloride
Mass and charge balanced.

The same reaction in each source database:
- MetaCyc: dioxygen + chloride <=> chlorite
- Rhea: chloride + O2 = chlorite
- SABIO-RK: Cl- + O2 = Chlorite
- ModelSEED: O2 + Cl- = Chlorite

Names: chloride:oxygen oxidoreductase; R05721; [Chlorite dismutase]; chlorite O2-lyase; 1.13.11.49-RXN.p
EC numbers: 1.13.11.49 (chlorite O2-lyase)
Source identifiers: MetaCyc 1.13.11.49-RXN, Rhea 21404, SABIO-RK 5315, ModelSEED rxn06953, ModelSEED rxn17060
MetaNetX MNXR192189
